MNXR146989: S-Adenosyl-L-methionine:tRNA guanine N7-methyltransferase

Reaction: S-adenosyl-L-homocysteine + tRNA containing N7-methylguanine = S-adenosyl-L-methionine + tRNA guanine
Not balanced or not checked.
EC numbers: 2.1.1.33 (tRNA (guanine(46)-N(7))-methyltransferase)

The same reaction in each source database:
- ModelSEED rxn11550 (S-Adenosyl-L-methionine:tRNA guanine N7-methyltransferase; R00600; S-Adenosyl-L-methionine:tRNA (guanine-N7-)-methyltransferase): S-Adenosyl-L-methionine + tRNA guanine = S-Adenosyl-homocysteine + tRNA containing N7-methylguanine
